Hypothetical signaling pathway related to heterogeneous cytoplasm-induced suppression of the multi-ovary gene
Comparative transcriptome profiling of multi-ovary wheat under heterogeneous cytoplasm suppression. Jialin Guo, et al. Sci Rep. 2019;9:8301. PMC6549160, F6

Hypothetical signaling pathway related to heterogeneous cytoplasm-induced suppression of the multi-ovary gene. *Indicates differentially expressed parts in Mo_HC and Mu_NC. Mu_NC, F1 population derived from a cross between DUOII as female parent and TZI as male parent; Mo_HC, F1 population derived from a cross between TZI as female parent and DUOII as male parent.
